tnd (ZFIN:ZDB-GENE-070117-2416)
GO-CAM causal activity model. Organism: Danio rerio.

Annotated activities:
- ZDB-GENE-070117-2416 acts causally upstream of or within developmental pigmentation [mutant phenotype: PMID 9007256]